Reaction: inosine + guanine = guanosine + hypoxanthine
Mass and charge balanced.
Compounds:
- inosine (MNXM1103335; chebi:17596), C10H12N4O5, charge 0, SMILES OC[C@H]1O[C@@H](N2C=NC3=C2N=CN=C3O)[C@H](O)[C@@H]1O
- guanine (MNXM733114; chebi:16235), C5H5N5O, charge 0, SMILES NC1=NC2=C(N=CN2)C(=O)N1
- guanosine (MNXM1103400; chebi:16750), C10H13N5O5, charge 0, SMILES NC1=NC2=C(N=CN2[C@@H]2O[C@H](CO)[C@@H](O)[C@H]2O)C(=O)N1
- hypoxanthine (MNXM732487; chebi:17368), C5H4N4O, charge 0, SMILES O=C1NC=NC2=C1NC=N2

The same reaction in each source database:
- MetaCyc: inosine + guanine <=> guanosine + hypoxanthine

Names: nucleoside ribosyltransferase
EC numbers: 2.4.2.5 (nucleoside ribosyltransferase)
Source identifiers: MetaCyc RXN-22626
MetaNetX MNXR199436
